Hijacking cellular pathways and oncogenic mechanisms in Cryptosporidium infections: Cryptosporidium manipulates several key host cell signaling pathways to ensure its survival and potentially contribute to cancer development
Deciphering Host–Pathogen Interactions: Role of Cryptosporidium in Tumorigenesis. Shakeel Hussain, et al. Pathogens. 2025 Mar;14(3). PMC11946830, F2

Hijacking cellular pathways and oncogenic mechanisms in Cryptosporidium infections: Cryptosporidium manipulates several key host cell signaling pathways to ensure its survival and potentially contribute to cancer development. Upon contact with epithelial cells, the parasite activates multiple signaling proteins, including PI3K, Src, Cdc42, and Rho GTPases. This disruption of normal cellular signaling breaks down the epithelial barrier, helping the parasite form a specialized vacuole, the parasitophorous vacuole (PV), where it can thrive. Cryptosporidium also triggers inflammation by activating NF-κB signaling through Toll-like receptors (TLR2/4), which not only helps the parasite avoid cell death but also promotes its replication. In addition, Cryptosporidium interferes with the Wnt signaling pathway, altering the location of β-catenin. Disruptions to cell cycle regulation, adhesion, and migration create conditions more conducive to tumor development. Furthermore, Cryptosporidium may remodel host cytoskeletons using molecules like c-Src, PI3K and Rho GTPases, making entry easier while altering host cell structures that may promote cancer progression. Host microRNAs like miR-27b and ciRS7 further regulate immune responses and gene expression that foster oncogenesis. ITGA2 and ITGB1 play pivotal roles in signal transduction that enhance the migration/survival of host cell populations, thus encouraging tumorigenic processes that might support tumorigenic processes. Created with BioRender.com

Text mining of the figure suggests these Homo sapiens genes: TLR2, TLR4, GPT, CDC42, APC, IQGAP1, RELA
